# LldR regulon

Organism: Paracoccus denitrificans PD1222
Source: RegPrecise 3
Regulator type: Transcription factor
Regulation mode: repressor
Size: 6 genes in 2 operons
Method: comparative genomics reconstruction; positions are relative to the first gene's start codon

Regulated operons:
- dld-lldP-lldE-lldF-lldG. Site: ATGGTCAAATTATTTTACCAA at -102 (score 6). Genes: dld (Pden_2928): D-Lactate dehydrogenase; lldP (Pden_2927): L-lactate permease; lldE (Pden_2926): L-lactate dehydrogenase, Fe-S oxidoreductase subunit LldE; lldF (Pden_2925): L-lactate dehydrogenase, Iron-sulfur cluster-binding subunit LldF; lldG (Pden_2924): L-lactate dehydrogenase, subunit LldG.
- lldR. Site: TTGGTAAAATAATTTGACCAT at -133 (score 6.5). Genes: lldR (Pden_2929): Lactate-responsive regulator LldR, GntR family.

Biological process: Lactate utilization
Effector: L-lactate
Regulator family: GntR/Others
Regulator locus tag: Pden_2929
Regulog: LldR - Rhodobacterales
